KISS1R inactivaing mutation
KEGG variant 84634v1, Homo sapiens
Type: Loss of function
Gene: KISS1R  kiSS-1 receptor

Variations:
  mutation L148S; ClinVar: 5755; dbSNP: rs28939719
  mutation R331Ter; ClinVar: 5756; dbSNP: rs104894701
  mutation Ter399R; ClinVar: 5757; dbSNP: rs104894702
  mutation L102P; ClinVar: 5759; dbSNP: rs104894703

Networks:
  KISS1-GnRH-LH/FSH-E2 signaling (nt06323)

Diseases:
  Hypogonadotropic hypogonadism (H00255)

References:
  Dedes I. Kisspeptins and the control of gonadotrophin secretion. Syst Biol Reprod Med 58:121-8 (2012) doi:10.3109/19396368.2011.651555
  Nimri R et al. A novel loss-of-function mutation in GPR54/KISS1R leads to hypogonadotropic hypogonadism in a highly consanguineous family. J Clin Endocrinol Metab 96:E536-45 (2011) doi:10.1210/jc.2010-1676
  Silveira LG et al. Impact of mutations in kisspeptin and neurokinin B signaling pathways on human reproduction. Brain Res 1364:72-80 (2010) doi:10.1016/j.brainres.2010.08.087
  Oakley AE et al. Kisspeptin signaling in the brain. Endocr Rev 30:713-43 (2009) doi:10.1210/er.2009-0005
  Teles MG et al. Human diseases associated with GPR54 mutations. Prog Mol Biol Transl Sci 88:33-56 (2009) doi:10.1016/S1877-1173(09)88002-2
